MNXR115291: protein-serine/threonine phosphatase

Reaction: a [protein]-(L-serine/L-threonine) + phosphate = a [protein] (L-serine/L-threonine) phosphate + H2O
Mass and charge balanced.
Compounds:
- a [protein]-(L-serine/L-threonine) (MNXM147004; metacycM:Protein-L-serine-or-L-threonine), C3H4NO2*3, charge 0, SMILES [*]N[C@H](C([*])=O)C([*])O
- phosphate (MNXM9; chebi:43474), HO4P, charge -2, SMILES [H]OP(=O)([O-])[O-]
- a [protein] (L-serine/L-threonine) phosphate (MNXM147953; metacycM:Protein-Ser-or-Thr-phosphate), C3H3NO5P*3, charge -2, SMILES [*]N[C@H](C([*])=O)C([*])OP(=O)([O-])[O-]
- H2O (WATER; mnx:WATER), H2O, charge 0, SMILES [H]O[H]
EC numbers: 3.1.3.16 (protein-serine/threonine phosphatase)

The same reaction in each source database:
- MetaCyc 3.1.3.16-RXN: a [protein] (L-serine/L-threonine) phosphate + H2O => a [protein]-(L-serine/L-threonine) + phosphate
